Penicillin and cephalosporin biosynthesis (KEGG pathway; reactions matched in BKMS-react)

1. 3 ATP + L-2-aminohexanedioate + L-cysteine + L-valine + H2O = 3 AMP + 3 diphosphate + N-[L-5-amino-5-carboxypentanoyl]-L-cysteinyl-D-valine
   enzyme: N-(5-amino-5-carboxypentanoyl)-L-cysteinyl-D-valine synthase (EC 6.3.2.26)
   note: multi-step reaction; natural substrates, multi-step reaction
   ids: KEGG R04870; MetaCyc 6.3.2.26-RXN; BRENDA BR40508
2. N-[(5S)-5-amino-5-carboxypentanoyl]-L-cysteinyl-D-valine + O2 = isopenicillin N + 2 H2O
   enzyme: isopenicillin-N synthase (EC 1.21.3.1)
   note: multi-step reaction; natural substrates, multi-step reaction
   ids: KEGG R04872; MetaCyc 1.21.3.1-RXN; SABIO-RK 4514; BRENDA BR40531,BS394923
3. (7R)-7-(5-carboxy-5-oxopentanoyl)aminocephalosporinate + D-glutamate = cephalosporin C + 2-oxoglutarate
   enzyme: cephalosporin-C transaminase (EC 2.6.1.74)
   note: natural substrates
   ids: KEGG R03063; MetaCyc CEPHALOSPORIN-C-TRANSAMINASE-RXN; BRENDA BR47708
4. (7R)-7-(5-Carboxy-5-oxopentanoyl)aminocephalosporinate + Hydrogen peroxide <=> (7R)-7-(4-Carboxybutanamido)cephalosporanate + CO2 + H2O
   enzyme: no enzyme assigned
   note: natural substrates
   ids: KEGG R07401
5. acetyl-CoA + deacetylcephalosporin C = CoA + cephalosporin C
   enzyme: deacetylcephalosporin-C acetyltransferase (EC 2.3.1.175)
   note: natural substrates
   ids: KEGG R03064; MetaCyc 2.3.1.175-RXN; BRENDA BR48556
6. carbamoyl phosphate + [3-hydroxymethyl]deacetylcephalosporin C = 7beta-(5-D-aminoadipamido)-3-carbamoyloxymethylceph-3-em-4-carboxylic acid + phosphate
   enzyme: 3-hydroxymethylcephem carbamoyltransferase (EC 2.1.3.7)
   note: natural substrates
   ids: KEGG R05230; MetaCyc RXN-8810; BRENDA BS320114
7. a penicillin + H2O = a penicilloic acid
   enzyme: beta-lactamase (EC 3.5.2.6) [Homo sapiens DCLRE1A, DCLRE1B, DPEP1, MBLAC2; Mus musculus Dclre1a, Dclre1b, Dpep1, Mblac2; Escherichia coli K-12 ampC, dacA; Bacillus subtilis subsp. subtilis str. 168 penP, ybxI]
   note: natural substrates
   ids: KEGG R06363; BRENDA BS36785
8. Cephamycin C + S-Adenosyl-L-homocysteine <=> 7a-Hydroxy-O-carbamoyl-deacetylcephalosporin C + S-Adenosyl-L-methionine
   enzyme: no enzyme assigned
   note: natural substrates
   ids: KEGG R05303; MetaCyc RXN-8812
9. O-Carbamoyl-deacetylcephalosporin C + 2-Oxoglutarate + Oxygen <=> 7a-Hydroxy-O-carbamoyl-deacetylcephalosporin C + Succinate + CO2
   enzyme: no enzyme assigned
   note: natural substrates
   ids: KEGG R05302
10. Isopenicillin N + Acyl-CoA + H2O <=> Penicillin + CoA + L-2-Aminoadipate
   enzyme: isopenicillin-N N-acyltransferase (EC 2.3.1.164)
   note: specific reaction: R04868; natural substrates
   ids: KEGG R06361
11. isopenicillin N = penicillin N
   enzyme: isopenicillin-N epimerase (EC 5.1.1.17)
   note: natural substrates
   ids: KEGG R04147; MetaCyc 5.1.1.17-RXN; BRENDA BR44345,BS323502
12. cephalosporin C + H2O = deacetylcephalosporin C + acetate
   enzyme: beta-lactamase (EC 3.5.2.6) [Homo sapiens DCLRE1A, DCLRE1B, DPEP1, MBLAC2; Mus musculus Dclre1a, Dclre1b, Dpep1, Mblac2; Escherichia coli K-12 ampC, dacA; Bacillus subtilis subsp. subtilis str. 168 penP, ybxI]; cephalosporin-C deacetylase (EC 3.1.1.41) [Bacillus subtilis subsp. subtilis str. 168 cah]
   note: Ref.1 : Appl. Environ. Microbiol. June 1995, Vol61, No6, p2224-2229; natural substrates
   ids: KEGG R03062; MetaCyc CEPHALOSPORIN-C-DEACETYLASE-RXN; SABIO-RK 2905; BRENDA BR19191
13. cephalosporin C + H2O + O2 = 7-(5-oxoadipoamido)cephalosporanic acid + NH3 + H2O2
   enzyme: D-amino-acid oxidase (EC 1.4.3.3) [Homo sapiens DAO; Mus musculus Dao]
   note: natural substrates
   ids: KEGG R07400; SABIO-RK 9046; BRENDA BS259063
14. penicillin N + 2-oxoglutarate + O2 = deacetoxycephalosporin C + succinate + CO2 + H2O
   enzyme: deacetoxycephalosporin-C synthase (EC 1.14.20.1)
   note: natural substrates
   ids: KEGG R05301; MetaCyc 1.14.20.1-RXN; SABIO-RK 4910; BRENDA BR40542
15. deacetoxycephalosporin C + 2-oxoglutarate + O2 = deacetylcephalosporin C + succinate + CO2
   enzyme: deacetoxycephalosporin-C synthase (EC 1.14.20.1); deacetoxycephalosporin-C hydroxylase (EC 1.14.11.26)
   note: natural substrates
   ids: KEGG R05229; MetaCyc 1.14.11.26-RXN; BRENDA BR48571
16. (7R)-7-(4-carboxybutanamido)cephalosporanate + H2O = (7R)-7-aminocephalosporanate + glutarate
   enzyme: penicillin amidase (EC 3.5.1.11) [Bacillus subtilis subsp. subtilis str. 168 yxeI]; glutaryl-7-aminocephalosporanic-acid acylase (EC 3.5.1.93)
   note: natural substrates
   ids: KEGG R07402; MetaCyc 3.5.1.93-RXN; SABIO-RK 9513; BRENDA BR48552,BS379804
17. penicillin + H2O = a carboxylate + 6-aminopenicillanate
   enzyme: penicillin amidase (EC 3.5.1.11) [Bacillus subtilis subsp. subtilis str. 168 yxeI]
   note: general reaction (see R04103); natural substrates
   ids: KEGG R02170; MetaCyc PENICILLIN-AMIDASE-RXN; BRENDA BR19233
Gene names in square brackets are Swiss-Prot proteins with that EC number.